Relations of Homo sapiens SNX32 in Comparative Toxicogenomics Database, through Pathway Commons

SNX32 is affected by 4,4'-sulfonyldiphenol [PMID 31601247]; Arsenic [PMID 25304211]; aristolochic acid A [PMID 33212167]; benzo[a]pyrene [PMID 27901495]; paracetamol [PMID 26690555]; sodium arsenite [PMID 34032870, 37682722].